Pathway: L-arginine biosynthesis
Organism: Geobacillus kaustophilus (strain HTA426)

Class: Amino-acid biosynthesis

Regulator: Arginine repressor, gene argR (GK2390), UniProt Q5KXB1
  Location: Cytoplasm
  Function: Regulates arginine biosynthesis genes.

Sub-pathway: L-arginine from L-ornithine and carbamoyl phosphate
Step 2 of 3: Argininosuccinate synthase, gene argG (GK2757), UniProt Q5KW94, EC 6.3.4.5
  L-citrulline + L-aspartate + ATP = 2-(N(omega)-L-arginino)succinate + AMP + diphosphate + H(+) [RHEA:10932]
  Location: Cytoplasm
  Evidence for the pathway: by sequence model
Step 3 of 3: Argininosuccinate lyase, gene argH (GK2756), UniProt Q5KW95, EC 4.3.2.1
  2-(N(omega)-L-arginino)succinate = fumarate + L-arginine [RHEA:24020]
  Location: Cytoplasm
  Evidence for the pathway: by sequence model

Sub-pathway: L-ornithine and N-acetyl-L-glutamate from L-glutamate and N(2)-acetyl-L-ornithine (cyclic)
Step 1 of 1: Arginine biosynthesis bifunctional protein ArgJ, gene argJ (GK0791), UniProt Q5L1V4, EC 2.3.1.35, 2.3.1.1
  N(2)-acetyl-L-ornithine + L-glutamate = N-acetyl-L-glutamate + L-ornithine [RHEA:15349]
  L-glutamate + acetyl-CoA = N-acetyl-L-glutamate + CoA + H(+) [RHEA:24292]
  Location: Cytoplasm
  Evidence for the pathway: by sequence model

Sub-pathway: N(2)-acetyl-L-ornithine from L-glutamate
Step 1 of 4: Arginine biosynthesis bifunctional protein ArgJ, gene argJ (GK0791), UniProt Q5L1V4, EC 2.3.1.35, 2.3.1.1
  N(2)-acetyl-L-ornithine + L-glutamate = N-acetyl-L-glutamate + L-ornithine [RHEA:15349]
  L-glutamate + acetyl-CoA = N-acetyl-L-glutamate + CoA + H(+) [RHEA:24292]
  Location: Cytoplasm
  Evidence for the pathway: by sequence model
Step 2 of 4: Acetylglutamate kinase, gene argB (GK0792), UniProt Q5L1V3, EC 2.7.2.8
  N-acetyl-L-glutamate + ATP = N-acetyl-L-glutamyl 5-phosphate + ADP [RHEA:14629]
  Location: Cytoplasm
  Evidence for the pathway: by sequence model
Step 3 of 4: N-acetyl-gamma-glutamyl-phosphate reductase, gene argC (GK0790), UniProt Q5L1V5, EC 1.2.1.38
  N-acetyl-L-glutamate 5-semialdehyde + phosphate + NADP(+) = N-acetyl-L-glutamyl 5-phosphate + NADPH + H(+) [RHEA:21588]
  Location: Cytoplasm
  Evidence for the pathway: by sequence model
